# HACE1 (HECT domain and ankyrin repeat containing E3 ubiquitin protein ligase 1)

Organism: Homo sapiens
Source: PhosphoSitePlus regulatory sites

Modified sites with a known effect (4):
- S14 phosphorylation: QLNRLTRsLRRARTV | function: molecular association, regulation; ubiquitination; enzymatic activity, induced | protein binding: HACE1 (disrupted) | note: inhibits dimerization; Induces self ubiquitination and RAC1 ubiquitination | PMID 38332367
- T20 phosphorylation: RSLRRARtVELPEDN | function: molecular association, regulation; ubiquitination; enzymatic activity, induced | protein binding: HACE1 (disrupted) | note: inhibits dimerization; Induces self ubiquitination and RAC1 ubiquitination | PMID 38332367
- S385 phosphorylation: LMKNKRDsTEITSIL | function: protein conformation | note: inhibits ubiquitination,  S385 modulates HACE1 homo-oligomerization properties | PMID 29362425
- Y687 phosphorylation: VASIDPEyAKNLQWI | domain HECT | function: molecular association, regulation; ubiquitination; enzymatic activity, induced | protein binding: HACE1 (disrupted) | note: inhibits dimerization; Induces self ubiquitination and RAC1 ubiquitination | PMID 38332367

Protein type: EC 6.3.2.-; EC 6.3.2.19; Ligase; UBIQUITIN LIGASE; Ubiquitin conjugating system; Ubiquitin ligase
UniProt: Q8IYU2
